Equation: cycloeucalenol = obtusifoliol
Participants:
- cycloeucalenol: CHEBI:16653; formula C30H50O, charge 0; SMILES C=C(CC[C@@H](C)[C@H]1CC[C@@]2(C)[C@@H]3CC[C@H]4[C@H](C)[C@@H](O)CC[C@@]45C[C@@]35CC[C@]12C)C(C)C
- obtusifoliol: CHEBI:17791; formula C30H50O, charge 0; SMILES C=C(CC[C@@H](C)[C@H]1CC[C@@]2(C)C3=C(CC[C@]12C)[C@@]1(C)CC[C@H](O)[C@@H](C)[C@@H]1CC3)C(C)C
Reaction SMILES (left to right): [H][C@@]12CC[C@@]3([H])[C@H](C)[C@@H](O)CC[C@@]34C[C@@]14CC[C@]1(C)[C@@H]([C@H](C)CCC(=C)C(C)C)CC[C@@]21C>>[H][C@@]12CCC3=C(CC[C@@]4(C)[C@@]3(C)CC[C@]4([H])[C@H](C)CCC(=C)C(C)C)[C@@]1(C)CC[C@H](O)[C@H]2C
Status: approved, chemically balanced.

Enzymes curated in Swiss-Prot (1 proteins, 1 organisms):
- Arabidopsis thaliana (Mouse-ear cress): CPI1 (Q9M643)

Literature: PMID:10788449

Enzyme classification: EC 5.5.1.9, cycloeucalenol cycloisomerase
Gene Ontology function: GO:0047793 cycloeucalenol cycloisomerase activity
Cross-references: MetaCyc CYCLOEUCALENOL-CYCLOISOMERASE-RXN; KEGG R03775
Rhea entry RHEA:22800.
